tigarb (ZFIN:ZDB-GENE-040426-885)
GO-CAM causal activity model. Organism: Danio rerio.

Annotated activities:
- tigarb has catalytic activity [PMID 19015259]